Biosynthetic pathway of flavonoids in the leaves of Perilla frutescens
Integrated transcriptomic and metabolomic data reveal the flavonoid biosynthesis metabolic pathway in Perilla frutescens (L.) leaves. Tao Jiang, et al. Sci Rep. 2020;10:16207. PMC7530993, Figure 4

Biosynthetic pathway of flavonoids in the leaves of Perilla frutescens. Heat map showed the changes of transcripts and metabolites in flavonoid biosynthesis. Upregulated genes were in red, and downregulated genes were in green. Blue indicates a higher content of metabolites in JIZI 2 than in JIZI 1.
